4-(2-aminoethyl)benzenesulfonylfluoride
Homo sapiens, Comparative Toxicogenomics Database, MeSH C002010

Interactions in context:
- 4-(2-aminoethyl)benzenesulfonylfluoride inhibits the reaction [APP protein results in increased expression of and results in increased cleavage of CASP1 protein] (PMID 28004443)
- 4-(2-aminoethyl)benzenesulfonylfluoride inhibits the reaction [APP protein results in increased expression of and results in increased cleavage of IL1B protein] (PMID 28004443)
- 4-(2-aminoethyl)benzenesulfonylfluoride inhibits the reaction [APP protein results in increased expression of NLRP3 protein] (PMID 28004443)
- 4-(2-aminoethyl)benzenesulfonylfluoride inhibits the reaction [[Estradiol co-treated with Progesterone] results in decreased expression of BMP2 mRNA] (PMID 20660070)
- 4-(2-aminoethyl)benzenesulfonylfluoride inhibits the reaction [Nitroglycerin results in decreased localization of CTNNB1 protein] (PMID 17030184)
- 4-(2-aminoethyl)benzenesulfonylfluoride inhibits the reaction [Nitroglycerin results in increased degradation of and results in decreased activity of CTNNB1 protein] (PMID 17030184)
- 4-(2-aminoethyl)benzenesulfonylfluoride inhibits the reaction [[Estradiol co-treated with Progesterone] results in decreased expression of HMGA1 mRNA] (PMID 20660070)
- 4-(2-aminoethyl)benzenesulfonylfluoride inhibits the reaction [[Estradiol co-treated with Progesterone] results in decreased expression of IL13RA2 mRNA] (PMID 20660070)
- 4-(2-aminoethyl)benzenesulfonylfluoride inhibits the reaction [[Estradiol co-treated with Progesterone] results in decreased expression of INHBA mRNA] (PMID 20660070)
- 4-(2-aminoethyl)benzenesulfonylfluoride inhibits the reaction [Tetradecanoylphorbol Acetate results in increased localization of ITGAM protein] (PMID 10739673)
- 4-(2-aminoethyl)benzenesulfonylfluoride inhibits the reaction [[Estradiol co-treated with Progesterone] results in decreased expression of SHH mRNA] (PMID 20660070)
- 4-(2-aminoethyl)benzenesulfonylfluoride inhibits the reaction [Tetradecanoylphorbol Acetate results in increased expression of SOD2 mRNA] (PMID 10601319)
- 4-(2-aminoethyl)benzenesulfonylfluoride inhibits the reaction [[Estradiol co-treated with Progesterone] results in decreased expression of STC1 mRNA] (PMID 20660070)
- 4-(2-aminoethyl)benzenesulfonylfluoride inhibits the reaction [[Estradiol co-treated with Progesterone] results in decreased expression of STC2 mRNA] (PMID 20660070)
- 4-(2-aminoethyl)benzenesulfonylfluoride inhibits the reaction [[Estradiol co-treated with Progesterone] results in decreased expression of TNFAIP6 mRNA] (PMID 20660070)
- 4-(2-aminoethyl)benzenesulfonylfluoride inhibits the reaction [[Estradiol co-treated with Progesterone] results in decreased expression of TNFRSF11B mRNA] (PMID 20660070)

Effects on cell and tissue processes:
- 4-(2-aminoethyl)benzenesulfonylfluoride inhibits the reaction [APP protein results in increased reactive oxygen species biosynthetic process], in Retinal Pigment Epithelium, Cell Line (PMID 28004443)
